Curated chemical-gene interactions, Comparative Toxicogenomics Database
Organism: Danio rerio

The compound results in increased expression of mRNA:
- asns, gpt2 (PMID 26271225)

Effects on cell and tissue processes:
- the compound analog results in increased positive regulation of angiogenesis, in Embryo, Nonmammalian, Blood Vessels (PMID 26271225)

Compound: borrelidin (MeSH C005066)
